Organism: Lactobacillus helveticus DPC 4571
Source: RegPrecise 3
Regulator type: RNA regulatory element
Size: 1 genes in 1 operons
Method: comparative genomics reconstruction; positions are relative to the first gene's start codon

Regulated operons:
- rplS. Element: ATGGGTGTTCCGCTG... at -59 (score 18.7). Genes: rplS (lhv_1368): LSU ribosomal protein L19p.

Regulon: L19_leader regulon
Biological process: Ribosome biogenesis
Regulator family: RF00556
Regulog: L19_leader - Lactobacillaceae
